Physiology and role of irisin in glucose homeostasis
Physiology and role of irisin in glucose homeostasis. Nikolaos Perakakis, et al. Nat Rev Endocrinol. ;13(6):324-337. PMC5878942, F1

Irisin stimulates the browning of white adipose tissue (WAT) by inducing the expression of UCP1 gene and, consequently, of UCP1 protein via the p38 mitogen-activated protein kinase (MAPK) and extracellular-signal regulated kinase (ERK) pathway. Brown adipose tissue (BAT) has an increased number of mitochondria and increased energy expenditure due to elevated oxygen consumption, and accumulates smaller lipids than do white adipocytes. After cold exposure, BAT has higher glucose uptake and GLUT4 (also known as SLC2A4) expression than WAT. Irisin, which is also secreted from muscle after cold exposure, can stimulate browning; a possible involvement of irisin in glucose uptake and GLUT4 expression seems to be plausible but has not yet been investigated. Irisin also stimulates lipolysis via the cyclic AMP (cAMP)–protein kinase A (PKA)–perilipin–hormone-sensitive lipase (HSL) pathway and through the upregulation of the expression of PNPLA2 (also known as ATGL), HSL and FABP4.

Possible Homo sapiens genes, matched automatically to the figure's text: MAPK3, MAPK8, MAPK1, FABP4, PRKACG, PRKAR1A, PRKAR1B, PNPLA2, MAPK10, PRKAR2A, MAPK13, MAPK11, PRKACB, MAPK14, MAPK12, UCP1, SLC2A4, PRKAR2B, LIPE, MAPK9, PRKACA
